Coconut Oil
Mus musculus, Comparative Toxicogenomics Database, MeSH D000074263

Coconut Oil results in decreased expression of mRNA:
- Casp3, Igf1r (PMID 39800278)

Coconut Oil results in increased expression of mRNA:
- Lhcgr (PMID 39800278)

Interactions in context:
- [Coconut Oil results in increased abundance of Fatty Acids] which results in decreased phosphorylation of ACACA protein (PMID 31672515)
- [Coconut Oil results in increased abundance of Fatty Acids] which results in decreased expression of CCL2 protein (PMID 31672515)
- [Coconut Oil results in increased abundance of Fatty Acids] which results in increased expression of CRP protein (PMID 31672515)
- [Coconut Oil results in increased abundance of Fatty Acids] which results in decreased expression of IL10 protein (PMID 31672515)
- [Coconut Oil results in increased abundance of Fatty Acids] which results in increased expression of IL6 protein (PMID 31672515)
- [Coconut Oil results in increased abundance of Fatty Acids] which results in increased phosphorylation of IRS1 protein (PMID 31672515)
- [Coconut Oil results in increased abundance of Fatty Acids] which results in increased expression of TLR4 protein (PMID 31672515)

Effects on cell and tissue processes:
- Coconut Oil results in decreased cholesterol homeostasis, in Blood, Plasma (PMID 39800278)
- [Coconut Oil results in increased abundance of Fatty Acids] which affects fatty acid biosynthetic process, in Plasma (PMID 31672515)
- [[Coconut Oil results in increased abundance of Fatty Acids] which affects fatty acid biosynthetic process] which results in increased abundance of Fatty Acids, Nonesterified, in Plasma (PMID 31672515)
- [Coconut Oil results in increased abundance of Fatty Acids] which results in increased lipid catabolic process, in Liver (PMID 31672515)
- [[Coconut Oil results in increased abundance of Fatty Acids] which results in increased lipid catabolic process] which results in increased abundance of Thiobarbituric Acid Reactive Substances, in Liver (PMID 31672515)
- Coconut Oil results in decreased lipid homeostasis, in Blood, Plasma (PMID 39800278)
- Coconut Oil results in increased positive regulation of triglyceride biosynthetic process, in Blood, Plasma (PMID 39800278)
- [Coconut Oil results in increased abundance of Fatty Acids] which results in increased triglyceride biosynthetic process, in Plasma (PMID 31672515)
- [[Coconut Oil results in increased abundance of Fatty Acids] which results in increased triglyceride biosynthetic process] which results in increased abundance of Triglycerides, in Plasma (PMID 31672515)
